Phloretin
Rattus norvegicus, Comparative Toxicogenomics Database, MeSH D010693

Phloretin binds to protein:
- Afp (PMID 23013281)

Phloretin results in decreased activity of protein:
- Aqp9 (PMID 21259319)

Phloretin results in increased expression of protein:
- Ltf (PMID 24487097)

Interactions in context:
- Phloretin inhibits the reaction [Arsenic Trioxide results in decreased expression of AKT1 mRNA] (PMID 34037972)
- Phloretin inhibits the reaction [AQP9 protein results in increased transport of Water] (PMID 9733774)
- Phloretin inhibits the reaction [CFTR protein promotes the reaction [AQP9 protein affects the transport of Water]] (PMID 12606488)
- Phloretin inhibits the reaction [Arsenic Trioxide results in increased expression of BAX mRNA] (PMID 34037972)
- [Ruthenium binds to Phloretin] inhibits the reaction [9,10-Dimethyl-1,2-benzanthracene results in decreased expression of BAX protein] (PMID 34896434)
- Phloretin inhibits the reaction [Arsenic Trioxide results in decreased expression of BCL2 mRNA] (PMID 34037972)
- [Ruthenium binds to Phloretin] inhibits the reaction [9,10-Dimethyl-1,2-benzanthracene results in increased expression of BCL2 protein] (PMID 34896434)
- [Ruthenium binds to Phloretin] inhibits the reaction [9,10-Dimethyl-1,2-benzanthracene results in decreased expression of CAT protein] (PMID 34896434)
- Phloretin inhibits the reaction [Arsenic Trioxide results in decreased expression of CAV3 mRNA] (PMID 34037972)
- Phloretin inhibits the reaction [Arsenic Trioxide results in increased expression of CCL2 protein] (PMID 34037972)
- Phloretin inhibits the reaction [Arsenic Trioxide results in decreased expression of DES mRNA] (PMID 34037972)
- Phloretin inhibits the reaction [Arsenic Trioxide results in increased expression of IFNG protein] (PMID 34037972)
- Phloretin inhibits the reaction [Arsenic Trioxide results in decreased expression of IGF1 mRNA] (PMID 34037972)
- Phloretin inhibits the reaction [Arsenic Trioxide results in decreased expression of IL10 protein] (PMID 34037972)
- Phloretin inhibits the reaction [Arsenic Trioxide results in increased expression of IL2 protein] (PMID 34037972)
- Phloretin inhibits the reaction [Arsenic Trioxide results in increased expression of IL6 protein] (PMID 34037972)
- KCNMA1 mRNA affects the susceptibility to Phloretin (PMID 19247476)
- Phloretin inhibits the reaction [Arsenic Trioxide results in decreased expression of MAPK1 mRNA] (PMID 34037972)
- Phloretin inhibits the reaction [Arsenic Trioxide results in decreased expression of MAPK3 mRNA] (PMID 34037972)
- Phloretin inhibits the reaction [Arsenic Trioxide results in increased expression of MAPK8 mRNA] (PMID 34037972)
- [Ruthenium binds to Phloretin] inhibits the reaction [9,10-Dimethyl-1,2-benzanthracene results in increased expression of MKI67 protein] (PMID 34896434)
- [Ruthenium binds to Phloretin] inhibits the reaction [9,10-Dimethyl-1,2-benzanthracene results in increased expression of MMP9 protein] (PMID 34896434)
- Phloretin inhibits the reaction [Arsenic Trioxide results in increased expression of NFATC1 mRNA] (PMID 34037972)
- Phloretin inhibits the reaction [Arsenic Trioxide results in increased expression of NFATC1 protein] (PMID 34037972)
- Phloretin inhibits the reaction [Arsenic Trioxide results in increased expression of PPP3CA protein] (PMID 34037972)
- Phloretin inhibits the reaction [Arsenic Trioxide results in decreased expression of RAF1 mRNA] (PMID 34037972)
- Phloretin inhibits the reaction [Arsenic Trioxide affects the localization of RELA protein] (PMID 34037972)
- Phloretin inhibits the reaction [SLC14A1 protein results in increased transport of Urea] (PMID 8982255)
- Phloretin inhibits the reaction [SLC14A2 protein results in increased transport of Urea] (PMID 11181411)
- [[Luteolin co-treated with Phloretin] results in decreased activity of SLC16A1 protein] which results in decreased uptake of Sodium Oxybate (PMID 17108059)
- [Phloretin results in decreased activity of SLC16A1 protein] which results in decreased uptake of Sodium Oxybate (PMID 17108059)
- Phloretin inhibits the reaction [SLC2A2 protein results in increased uptake of Glucose] (PMID 17272349)
- Phloretin inhibits the reaction [Arsenic Trioxide results in increased expression of TNF protein] (PMID 34037972)
- [Ruthenium binds to Phloretin] inhibits the reaction [9,10-Dimethyl-1,2-benzanthracene results in decreased expression of TP53 protein] (PMID 34896434)

Effects on cell and tissue processes:
- Phloretin inhibits the reaction [Arsenic Trioxide results in increased apoptotic process], in Embryo, Mammalian, Myocytes, Cardiac (PMID 34037972)
- [Ruthenium binds to Phloretin] inhibits the reaction [9,10-Dimethyl-1,2-benzanthracene results in decreased apoptotic process], in Breast (PMID 34896434)
- Phloretin results in increased canonical glycolysis, in Liver (PMID 35872042)
- Phloretin inhibits the reaction [[Arsenic Trioxide affects cellular calcium ion homeostasis] which results in increased import of Calcium], in Embryo, Mammalian, Myocytes, Cardiac (PMID 34037972)
- Phloretin results in decreased glucose import, in Heart, Myoblasts, Cell Line (PMID 31618665)
- [Phloretin results in decreased glucose import] which results in decreased uptake of 2-(N-(7-nitrobenz-2-oxa-1,3-diazol-4-yl)amino)-2-deoxyglucose, in Heart, Myoblasts, Cell Line (PMID 31618665)
- [Ruthenium binds to Phloretin] inhibits the reaction [[9,10-Dimethyl-1,2-benzanthracene affects glutathione metabolic process] which results in decreased abundance of Glutathione], in Breast (PMID 34896434)
- Phloretin results in decreased lipid oxidation, in Mitochondria, Liver (PMID 24613711)
- [Phloretin results in decreased lipid oxidation] which results in decreased abundance of Thiobarbituric Acid Reactive Substances, in Mitochondria, Liver (PMID 24613711)
- Phloretin results in increased negative regulation of ATP biosynthetic process, in Liver (PMID 35872042)
- Phloretin results in decreased positive regulation of gluconeogenesis, in Liver (PMID 35872042)
- Phloretin results in decreased positive regulation of glucose import, in Hepatocytes, Cells, Cultured (PMID 26616219)
- Phloretin results in decreased positive regulation of glycogen catabolic process, in Liver (PMID 35872042)
- Phloretin inhibits the reaction [[Arsenic Trioxide affects protein import into nucleus] which results in increased import of RELA protein], in Embryo, Mammalian, Myocytes, Cardiac (PMID 34037972)
- Phloretin results in decreased proton-transporting ATPase activity, rotational mechanism, in Brain, Mitochondria (PMID 10882397)
- Phloretin results in increased uterine gland development, in Uterus (PMID 24487097)
- [Phloretin results in decreased activity of AQP9 protein] which affects water transport, in Oocytes, Cells, Cultured (PMID 9733774)
